Organism: Homo sapiens

Regulation collected from pathway and interaction resources:
EDN1 (Endothelin-1) activates [this gene product] [CellCall, CellChatDB, CellPhoneDB, CellTalkDB, Cui2007, EMBRACE, Fantom5, Guide2Pharma, HINT, HPMR, HPRD, ICELLNET, KEGG, Kirouac2010, Lit-BM-17, Ramilowski2015, SIGNOR, SPIKE, STRING, Wang, connectomeDB2020, iTALK, scConnect; PMID 6479761, 90829707, 7647976, 10770212, 9082970, 23597562, 36882417, 7509919, 15629009, 8440682, 16597412, 16713569]
EDN2 (Endothelin-2) activates [this gene product] [CellCall, CellChatDB, CellPhoneDB, CellTalkDB, EMBRACE, Fantom5, Guide2Pharma, HPMR, ICELLNET, Kirouac2010, Ramilowski2015, STRING, Wang, connectomeDB2020, iTALK, scConnect; PMID 2175397, 7647976, 9082970, 15629009, 8440682]
EDN3 (Endothelin-3) acts on [this gene product] [CellCall, CellChatDB, CellPhoneDB, CellTalkDB, Cellinker, EMBRACE, Fantom5, HPRD, ICELLNET, Ramilowski2015, SPIKE, STRING, connectomeDB2020, iTALK; PMID 11982704, 15629009, 8440682, 16189514]
GNAI2 (Guanine nucleotide-binding protein G(i) subunit alpha-2) acts on [this gene product] [CellTalkDB, EMBRACE, Fantom5, HPRD, Ramilowski2015, SPIKE, connectomeDB2020, iTALK; PMID 7882989, 16189514]
GRK2 (G protein-coupled receptor kinase 2) acts on [this gene product] [PhosphoSite, Wang; PMID 14636059, 24064210]
GRK6 (G protein-coupled receptor kinase 6) acts on [this gene product] [HPRD, PhosphoPoint, SPIKE; PMID 9211925, 16189514]
Signalling regulators without a cited paper, each activates [this gene product]: AGT, F2 [KEGG, Wang]; KNG1 [KEGG]; TNC [Wang]
Signalling regulators without a cited paper, each acts on [this gene product]: LTA [EMBRACE, Fantom5, STRING, iTALK]
AR (Androgen receptor) regulates transcription of [this gene product] [HTRIdb; PMID 20610535]
hsa-miR-200c targets the mRNA of [this gene product] [miRTarBase; PMID 23272142]
hsa-miR-203a-3p targets the mRNA of [this gene product] [miRTarBase; PMID 20827281]
hsa-miR-224-5p targets the mRNA of [this gene product] [miRTarBase; PMID 20827281]
hsa-miR-27b targets the mRNA of [this gene product] [miRTarBase; PMID 20827281]
Small molecules without a cited paper, each acts on [this gene product]: 5865 [CancerDrugsDB]
Phosphorylation at Ser391 by GRK2 [PhosphoSite]
Phosphorylation at Ser393 by GRK2 [PhosphoSite]
Phosphorylation at Thr396 by GRK2 [PhosphoSite]
Phosphorylation at Ser397 by GRK2 [PhosphoSite]
Phosphorylation at Thr403 by GRK2 [PhosphoSite]
Phosphorylation at Ser404 by GRK2 [PhosphoSite]
Binding partners, no direction known: GNB1 [HINT, Wang; PMID 36882417]

Intercellular roles and location: adhesion, cell adhesion, cell surface, extracellular, intracellular, plasma membrane, plasma membrane transmembrane, receptor, transmembrane

Target: EDNRA
Identifier: P25101
Protein name: Endothelin-1 receptor